# cytosolic nonspecific dipeptidase
KEGG ortholog K08660
Symbol: CNDP2
EC: 3.4.13.18

Reactions catalysed:
* Carnosine + H2O <=> beta-Alanine + L-Histidine (R01166)
* Homocarnosine + H2O <=> 4-Aminobutanoate + L-Histidine (R01992)

Pathways:
* Arginine and proline metabolism (map00330)
* Histidine metabolism (map00340)
* beta-Alanine metabolism (map00410)
* Metabolic pathways (map01100)

Functional classification:
* KEGG Orthology (KO) > Brite Hierarchies > Protein families: metabolism > Peptidases and inhibitors
* KEGG Orthology (KO) > Brite Hierarchies > Protein families: signaling and cellular processes > Exosome
* Enzymes > 3. Hydrolases > 3.4  Acting on peptide bonds (peptidases) > 3.4.13  Dipeptidases > 3.4.13.18  cytosol nonspecific dipeptidase
* Peptidases and inhibitors > Metallo peptidases > Family M20
* Exosome > Exosomal proteins > Exosomal proteins of breast milk

Genes in model organisms:
* Homo sapiens (human): CNDP2
* Mus musculus (house mouse): Cndp2
* Drosophila melanogaster (fruit fly): Cndp2
* Rattus norvegicus (rat): Cndp2
* Danio rerio (zebrafish): cndp2

References:
* Ahluwalia TS et al. Common variants in CNDP1 and CNDP2, and risk of nephropathy in type 2 diabetes. Diabetologia 54:2295-302 (2011) doi:10.1007/s00125-011-2178-5
